Regulon: ExuR regulon
Organism: Citrobacter koseri ATCC BAA-895
Source: RegPrecise 3
Regulator type: Transcription factor
Regulation mode: repressor
Size: 10 genes in 8 operons
Method: comparative genomics reconstruction; positions are relative to the first gene's start codon
Biological process: Galacturonate utilization
Effector: Galacturonate
Regulator family: GntR/Others
Regulator locus tag: CKO_04496
Regulog: ExuR - Enterobacteriales

Regulated operons:
Operon uxaB
  Site: CAGGTTGTATGACTAATTA at -34 (score 4.5)
  uxaB (CKO_01541): Altronate oxidoreductase (EC 1.1.1.58)
Operon uxaC-uxaA
  Site: AAATTGGTGTGATAACTTT at -8 (score 6.2)
  uxaC (CKO_04494): Uronate isomerase (EC 5.3.1.12)
  uxaA (CKO_04493): Altronate hydrolase (EC 4.2.1.7)
Operon exuR
  Site: AAAGTGGTATAACAAATAT at -47 (score 6)
  exuR (CKO_04496): D-galacturonate transcriptional repressor, GntR family
Operon exuT
  Site: GAAGTTGTATGACAAGTTA at -227 (score 5.7)
  exuT (CKO_04495): Hexuronate transporter
Operon lfaR
  Site: TAAGTTGTGTGACAAGTTC at -157 (score 5.8)
  lfaR (CKO_02295): putative transcriptional regulator, LacI family
Operon lfaT-lfaA
  Site: AAATTTGTGTGACACCAAA at -59 (score 4.6)
  lfaT (CKO_02296): Putative MFS superfamily hexuronate transporter
  lfaA (CKO_02297): Alpha-glucosidase (EC 3.2.1.20)
Operon uxuB
  Site: AAGTTGTTATACCAAATTA at -191 (score 4.4)
  uxuB (CKO_00608): D-mannonate oxidoreductase (EC 1.1.1.57)
Operon uxuA
  Site: AATTTGGTATAACAACTTG at -31 (score 5.3)
  uxuA (CKO_00609): Mannonate dehydratase (EC 4.2.1.8)
